# Lactate dehydrogenase D (gene LDHD, UniProt Q148K4, BMDBP00875)

Organism: Bos taurus
Type: enzyme
General function: Energy production and conversion

## Associated metabolites
FAD